RNY3 (Homo sapiens): relations recorded in Comparative Toxicogenomics Database

RNY3 is affected by (-)-anisomycin [PMID 10455152]; N-Nitrosopyrrolidine [PMID 32234424]; actinomycin D [PMID 10455152]; doxorubicin [PMID 29803840]; zinc sulfate [PMID 10455152].